Text mining of the figure suggests these Homo sapiens genes: IL15, JAK1, JAK3, JAK2, STAT3

Caption: Disease-specific mutations in T-cell large granular lymphocytic leukemia and natural killer (NK)/T-cell lymphoma. Both JAK and signal transducer and activator of transcription (STAT) are mediators of diverse cytokine signaling. After binding of the cytokine to the receptor, JAK proteins are activated, followed by phosphorylation (P) of STATs. Activated STATs are dimerized and enter the nucleus to initiate target gene transcription. Both JAK3 mutation in NK/T-cell lymphoma and STAT3 mutation in T-cell large granular leukemia enhance the JAK/STAT signaling pathway.
Paper: Disease-specific mutations in mature lymphoid neoplasms: Recent advances. Mamiko Sakata-Yanagimoto, et al. Cancer Sci. 2014 Jun;105(6):623-629. PMC4317900, F3
Pathway figure: Disease-specific mutations in T-cell large granular lymphocytic leukemia and natural killer (NK)/T-cell lymphoma
